A KEGG ortholog group

[Reactions catalysed]
Sulfoacetate + CoA + ATP <=> Sulfoacetyl-CoA + AMP + Diphosphate (R13030)

[Pathways]
Taurine and hypotaurine metabolism (map00430)

The ortholog described above: sulfoacetate-CoA ligase
KEGG ortholog K26005
Symbol: sauT
EC: 6.2.1.-

[Cross-references]
COG: COG0318

[References]
Weinitschke S et al. Sulfoacetate is degraded via a novel pathway involving sulfoacetyl-CoA and sulfoacetaldehyde in Cupriavidus necator H16. J Biol Chem 285:35249-54 (2010) PMID:20693281
